Reaction: hydrogencarbonate (MNXM1094693) [side 1] + ursodeoxycholate (MNXM728837) [side 2] = hydrogencarbonate (MNXM1094693) [side 2] + ursodeoxycholate (MNXM728837) [side 1]
Mass and charge balanced. Transport between compartments.
Compounds:
- hydrogencarbonate (MNXM1094693; chebi:17544), CHO3, charge -1, SMILES [H]OC(=O)[O-]
- ursodeoxycholate (MNXM728837; chebi:78604), C24H39O4, charge -1, SMILES C[C@H](CCC(=O)[O-])[C@H]1CC[C@H]2[C@@H]3[C@@H](O)C[C@@H]4C[C@H](O)CC[C@]4(C)[C@H]3CC[C@]12C

The same reaction in each source database:
- BiGG: Bicarbonate [extracellular] + Ursodeoxycholate [cytosol] = Bicarbonate [cytosol] + Ursodeoxycholate [extracellular]
- VMH: Bicarbonate [cytosol] + Ursodiol [extracellular] => Bicarbonate [extracellular] + Ursodiol [cytosol]

Names: Ursodeoxycholic acid transport via bicarbonate countertransport

Source identifiers: BiGG UDCHOLt, VMH UDCHOLt
MetaNetX MNXR163176
